Left side:
- L-lysyl-[protein]: GENERIC:9752; reactive part L-lysine residue (CHEBI:29969)
- 3 x S-adenosyl-L-methionine [S-adenosyl-L-methionine zwitterion]: CHEBI:59789; formula C15H23N6O5S, charge 1; SMILES C[S+](CC[C@H]([NH3+])C(=O)[O-])C[C@H]1O[C@@H](n2cnc3c(N)ncnc32)[C@H](O)[C@@H]1O
Right side:
- N(6),N(6),N(6)-trimethyl-L-lysyl-[protein]: GENERIC:13826; reactive part N(6),N(6),N(6)-trimethyl-L-lysine residue (CHEBI:61961)
- 3 x S-adenosyl-L-homocysteine [S-adenosyl-L-homocysteine zwitterion]: CHEBI:57856; formula C14H20N6O5S, charge 0; SMILES Nc1ncnc2c1ncn2[C@@H]1O[C@H](CSCC[C@H]([NH3+])C(=O)[O-])[C@@H](O)[C@H]1O
- 3 x H(+) [hydron]: CHEBI:15378; formula H, charge 1; SMILES [H+]
Reaction SMILES (left to right): *N[C@@H](CCCC[NH3+])C(*)=O.C[S+](CC[C@H]([NH3+])C(=O)[O-])C[C@H]1O[C@@H](N2C=NC3=C2N=CN=C3N)[C@H](O)[C@@H]1O.C[S+](CC[C@H]([NH3+])C(=O)[O-])C[C@H]1O[C@@H](N2C=NC3=C2N=CN=C3N)[C@H](O)[C@@H]1O.C[S+](CC[C@H]([NH3+])C(=O)[O-])C[C@H]1O[C@@H](N2C=NC3=C2N=CN=C3N)[C@H](O)[C@@H]1O>>*N[C@@H](CCCC[N+](C)(C)C)C(*)=O.NC1=NC=NC2=C1N=CN2[C@@H]1O[C@H](CSCC[C@H]([NH3+])C(=O)[O-])[C@@H](O)[C@H]1O.NC1=NC=NC2=C1N=CN2[C@@H]1O[C@H](CSCC[C@H]([NH3+])C(=O)[O-])[C@@H](O)[C@H]1O.NC1=NC=NC2=C1N=CN2[C@@H]1O[C@H](CSCC[C@H]([NH3+])C(=O)[O-])[C@@H](O)[C@H]1O.[H+].[H+].[H+]
Status: approved, chemically balanced.

- Lactobacillus johnsonii (strain CNCM I-12250 / La1 / NCC 533): prmA, Ribosomal protein L11 methyltransferase (Q74IX0; by sequence model)
- Lactococcus lactis subsp. cremoris (strain MG1363): prmA, Ribosomal protein L11 methyltransferase (A2RHI1; by sequence model)
- Lactococcus lactis subsp. cremoris (strain SK11): prmA, Ribosomal protein L11 methyltransferase (Q033A6; by sequence model)
- Lactococcus lactis subsp. lactis (strain IL1403) (Streptococcus lactis): prmA, Ribosomal protein L11 methyltransferase (Q9CJ97; by sequence model)
- Laribacter hongkongensis (strain HLHK9): prmA, Ribosomal protein L11 methyltransferase (C1DCV9; by sequence model)
- Latilactobacillus sakei subsp. sakei (strain 23K) (Lactobacillus sakei subsp. sakei): prmA, Ribosomal protein L11 methyltransferase (Q38XP2; by sequence model)
- Legionella pneumophila (strain Corby): prmA, Ribosomal protein L11 methyltransferase (A5IHD3; by sequence model)
- Legionella pneumophila (strain Lens): prmA, Ribosomal protein L11 methyltransferase (Q5WZ79; by sequence model)
- Legionella pneumophila (strain Paris): prmA, Ribosomal protein L11 methyltransferase (Q5X7S8; by sequence model)
- Legionella pneumophila subsp. pneumophila (strain Philadelphia 1 / ATCC 33152 / DSM 7513): prmA, Ribosomal protein L11 methyltransferase (Q5ZYB1; by sequence model)
- Leptospira borgpetersenii serovar Hardjo-bovis (strain JB197): prmA, Ribosomal protein L11 methyltransferase (Q04QV8; by sequence model)
- Leptospira borgpetersenii serovar Hardjo-bovis (strain L550): prmA, Ribosomal protein L11 methyltransferase (Q04Z65; by sequence model)
- Leptospira interrogans serogroup Icterohaemorrhagiae serovar Lai (strain 56601): prmA, Ribosomal protein L11 methyltransferase (Q8F6B7; by sequence model)
- Leptospira interrogans serogroup Icterohaemorrhagiae serovar copenhageni (strain Fiocruz L1-130): prmA, Ribosomal protein L11 methyltransferase (Q72PX0; by sequence model)
- Leuconostoc citreum (strain KM20): prmA, Ribosomal protein L11 methyltransferase (B1MZ55; by sequence model)
- Levilactobacillus brevis (strain ATCC 367 / BCRC 12310 / CIP 105137 / JCM 1170 / LMG 11437 / NCIMB 947 / NCTC 947) (Lactobacillus brevis): prmA, Ribosomal protein L11 methyltransferase (Q03SF4; by sequence model)
- Limosilactobacillus fermentum (strain NBRC 3956 / LMG 18251) (Lactobacillus fermentum): prmA, Ribosomal protein L11 methyltransferase (B2GBW2; by sequence model)
- Limosilactobacillus reuteri (strain DSM 20016) (Lactobacillus reuteri): prmA, Ribosomal protein L11 methyltransferase (A5VJF8; by sequence model)
- Limosilactobacillus reuteri subsp. reuteri (strain JCM 1112) (Lactobacillus reuteri): prmA, Ribosomal protein L11 methyltransferase (B2G6X4; by sequence model)
- Listeria innocua serovar 6a (strain ATCC BAA-680 / CLIP 11262): prmA, Ribosomal protein L11 methyltransferase (Q92BP0; by sequence model)
- Listeria monocytogenes serotype 1/2a (strain 10403S): prmA, Ribosomal protein L11 methyltransferase (G2K044; by sequence model)
- Listeria monocytogenes serotype 4a (strain HCC23): prmA, Ribosomal protein L11 methyltransferase (B8DE40; by sequence model)
- Listeria monocytogenes serotype 4b (strain CLIP80459): prmA, Ribosomal protein L11 methyltransferase (C1KVB8; by sequence model)
- Listeria monocytogenes serotype 4b (strain F2365): prmA, Ribosomal protein L11 methyltransferase (Q71ZJ9; by sequence model)
- Listeria monocytogenes serovar 1/2a (strain ATCC BAA-679 / EGD-e): prmA, Ribosomal protein L11 methyltransferase (P0DJO9; by sequence model)
- Listeria welshimeri serovar 6b (strain ATCC 35897 / DSM 20650 / CCUG 15529 / CIP 8149 / NCTC 11857 / SLCC 5334 / V8): prmA, Ribosomal protein L11 methyltransferase (A0AIS2; by sequence model)
- Macrococcoides caseolyticum (strain JCSC5402) (Macrococcus caseolyticus): prmA, Ribosomal protein L11 methyltransferase (B9E6W9; by sequence model)
- Mannheimia succiniciproducens (strain KCTC 0769BP / MBEL55E): prmA, Ribosomal protein L11 methyltransferase (Q65V70; by sequence model)
- Marinobacter nauticus (strain ATCC 700491 / DSM 11845 / VT8) (Marinobacter aquaeolei): prmA, Ribosomal protein L11 methyltransferase (A1U698; by sequence model)
- Marinomonas sp. (strain MWYL1): prmA, Ribosomal protein L11 methyltransferase (A6VZL5; by sequence model)
- Mesorhizobium japonicum (strain LMG 29417 / CECT 9101 / MAFF 303099) (Mesorhizobium loti (strain MAFF 303099)): prmA, Ribosomal protein L11 methyltransferase (Q98KD0; by sequence model)
- Methylobacillus flagellatus (strain ATCC 51484 / DSM 6875 / VKM B-1610 / KT): prmA, Ribosomal protein L11 methyltransferase (Q1GX86; by sequence model)
- Methylococcus capsulatus (strain ATCC 33009 / NCIMB 11132 / Bath): prmA, Ribosomal protein L11 methyltransferase (Q60A25; by sequence model)
- Microcystis aeruginosa (strain NIES-843 / IAM M-2473): prmA, Ribosomal protein L11 methyltransferase (B0JX03; by sequence model)
- Moorella thermoacetica (strain ATCC 39073 / JCM 9320): prmA, Ribosomal protein L11 methyltransferase (Q2RKY6; by sequence model)
- Myxococcus xanthus (strain DK1622): prmA, Ribosomal protein L11 methyltransferase (Q1DD74; by sequence model)
- Neisseria gonorrhoeae (strain ATCC 700825 / FA 1090): prmA, Ribosomal protein L11 methyltransferase (Q5FAH7; by sequence model)
- Neisseria meningitidis serogroup A / serotype 4A (strain DSM 15465 / Z2491): prmA, Ribosomal protein L11 methyltransferase (Q9JW08; by sequence model)
- Neisseria meningitidis serogroup B (strain ATCC BAA-335 / MC58): prmA, Ribosomal protein L11 methyltransferase (Q9JXW2; by sequence model)
- Neisseria meningitidis serogroup C / serotype 2a (strain ATCC 700532 / DSM 15464 / FAM18): prmA, Ribosomal protein L11 methyltransferase (A1KS36; by sequence model)
- Nitratiruptor sp. (strain SB155-2): prmA, Ribosomal protein L11 methyltransferase (A6Q4V8; by sequence model)
- Nitrosococcus oceani (strain ATCC 19707 / BCRC 17464 / JCM 30415 / NCIMB 11848 / C-107): prmA, Ribosomal protein L11 methyltransferase (Q3JC88; by sequence model)
- Nitrosomonas europaea (strain ATCC 19718 / CIP 103999 / KCTC 2705 / NBRC 14298): prmA, Ribosomal protein L11 methyltransferase (Q81ZZ9; by sequence model)
- Nitrosomonas eutropha (strain DSM 101675 / C91 / Nm57): prmA, Ribosomal protein L11 methyltransferase (Q0AEV2; by sequence model)
- Nostoc punctiforme (strain ATCC 29133 / PCC 73102): prmA, Ribosomal protein L11 methyltransferase (B2J397; by sequence model)
- Nostoc sp. (strain PCC 7120 / SAG 25.82 / UTEX 2576): prmA, Ribosomal protein L11 methyltransferase (Q8YVT3; by sequence model)
- Oceanobacillus iheyensis (strain DSM 14371 / CIP 107618 / JCM 11309 / KCTC 3954 / HTE831): prmA, Ribosomal protein L11 methyltransferase (Q8EPW5; by sequence model)
- Opitutus terrae (strain DSM 11246 / JCM 15787 / PB90-1): prmA, Ribosomal protein L11 methyltransferase (B1ZUS4; by sequence model)
- Paraburkholderia phymatum (strain DSM 17167 / CIP 108236 / LMG 21445 / STM815) (Burkholderia phymatum): prmA, Ribosomal protein L11 methyltransferase (B2JH19; by sequence model)
- Paraburkholderia phytofirmans (strain DSM 17436 / LMG 22146 / PsJN) (Burkholderia phytofirmans): prmA, Ribosomal protein L11 methyltransferase (B2SYT3; by sequence model)
- Paraburkholderia xenovorans (strain LB400): prmA, Ribosomal protein L11 methyltransferase (Q13U36; by sequence model)
- Parasynechococcus marenigrum (strain WH8102): prmA, Ribosomal protein L11 methyltransferase (Q7TTX0; by sequence model)
- Pasteurella multocida (strain Pm70): prmA, Ribosomal protein L11 methyltransferase (Q9CLW2; by sequence model)
- Pectobacterium atrosepticum (strain SCRI 1043 / ATCC BAA-672) (Erwinia carotovora subsp. atroseptica): prmA, Ribosomal protein L11 methyltransferase (Q6DAJ5; by sequence model)
- Pectobacterium carotovorum subsp. carotovorum (strain PC1): prmA, Ribosomal protein L11 methyltransferase (C6DIJ9; by sequence model)
- Pediococcus pentosaceus (strain ATCC 25745 / CCUG 21536 / LMG 10740 / 183-1w): prmA, Ribosomal protein L11 methyltransferase (Q03F44; by sequence model)
- Pelobacter propionicus (strain DSM 2379 / NBRC 103807 / OttBd1): prmA, Ribosomal protein L11 methyltransferase (A1AT86; by sequence model)
- Pelotomaculum thermopropionicum (strain DSM 13744 / JCM 10971 / SI): prmA, Ribosomal protein L11 methyltransferase (A5D3Y3; by sequence model)
- Phocaeicola vulgatus (strain ATCC 8482 / DSM 1447 / JCM 5826 / CCUG 4940 / NBRC 14291 / NCTC 11154) (Bacteroides vulgatus): prmA, Ribosomal protein L11 methyltransferase (A6L2N4; by sequence model)
- Photobacterium profundum (strain SS9): prmA, Ribosomal protein L11 methyltransferase (Q6LLY5; by sequence model)
- Photorhabdus laumondii subsp. laumondii (strain DSM 15139 / CIP 105565 / TT01) (Photorhabdus luminescens subsp. laumondii): prmA, Ribosomal protein L11 methyltransferase (P60092; by sequence model)
- Picosynechococcus sp. (strain ATCC 27264 / PCC 7002 / PR-6) (Agmenellum quadruplicatum): prmA, Ribosomal protein L11 methyltransferase (B1XKZ0; by sequence model)
- Polaromonas sp. (strain JS666 / ATCC BAA-500): prmA, Ribosomal protein L11 methyltransferase (Q12EI9; by sequence model)
- Polynucleobacter necessarius subsp. necessarius (strain STIR1): prmA, Ribosomal protein L11 methyltransferase (B1XT48; by sequence model)
- Pongo abelii (Sumatran orangutan) (Pongo pygmaeus abelii): METTL21A, Protein N-lysine methyltransferase METTL21A (Q5RE14; physiological direction left-to-right; by similarity)
- Porphyromonas gingivalis (strain ATCC BAA-308 / W83): prmA, Ribosomal protein L11 methyltransferase (P60093; by sequence model)
- Prochlorococcus marinus (strain AS9601): prmA, Ribosomal protein L11 methyltransferase (A2BSS6; by sequence model)
- Prochlorococcus marinus (strain MIT 9215): prmA, Ribosomal protein L11 methyltransferase (A8G6G4; by sequence model)
- Prochlorococcus marinus (strain MIT 9301): prmA, Ribosomal protein L11 methyltransferase (A3PEI7; by sequence model)
- Prochlorococcus marinus (strain MIT 9303): prmA, Ribosomal protein L11 methyltransferase (A2C717; by sequence model)
- Prochlorococcus marinus (strain MIT 9312): prmA, Ribosomal protein L11 methyltransferase (Q319D4; by sequence model)
- Prochlorococcus marinus (strain MIT 9313): prmA, Ribosomal protein L11 methyltransferase (Q7TUS7; by sequence model)
- Prochlorococcus marinus (strain MIT 9515): prmA, Ribosomal protein L11 methyltransferase (A2BY60; by sequence model)
- Prochlorococcus marinus (strain SARG / CCMP1375 / SS120): prmA, Ribosomal protein L11 methyltransferase (Q7VAM5; by sequence model)
- Prochlorococcus marinus subsp. pastoris (strain CCMP1986 / NIES-2087 / MED4): prmA, Ribosomal protein L11 methyltransferase (Q7TU56; by sequence model)
- Proteus mirabilis (strain HI4320): prmA, Ribosomal protein L11 methyltransferase (B4EX23; by sequence model)
- Pseudoalteromonas atlantica (strain T6c / ATCC BAA-1087): prmA, Ribosomal protein L11 methyltransferase (Q15ZR4; by sequence model)
- Pseudoalteromonas translucida (strain TAC 125): prmA, Ribosomal protein L11 methyltransferase (Q3IIC0; by sequence model)
- Pseudomonas aeruginosa (strain ATCC 15692 / DSM 22644 / CIP 104116 / JCM 14847 / LMG 12228 / 1C / PRS 101 / PAO1): prmA, Ribosomal protein L11 methyltransferase (Q9HUW3; by sequence model)
- Pseudomonas aeruginosa (strain LESB58): prmA, Ribosomal protein L11 methyltransferase (B7V1R2; by sequence model)
- Pseudomonas aeruginosa (strain UCBPP-PA14): prmA, Ribosomal protein L11 methyltransferase (Q02FH0; by sequence model)
- Pseudomonas entomophila (strain DSM 28517 / CCUG 61470 / CECT 7985 / L48): prmA, Ribosomal protein L11 methyltransferase (Q1I4C5; by sequence model)
- Pseudomonas fluorescens (strain ATCC BAA-477 / NRRL B-23932 / Pf-5): prmA, Ribosomal protein L11 methyltransferase (Q4KIX1; by sequence model)
- Pseudomonas fluorescens (strain Pf0-1): prmA, Ribosomal protein L11 methyltransferase (Q3KIP5; by sequence model)
- Pseudomonas fluorescens (strain SBW25): prmA, Ribosomal protein L11 methyltransferase (C3K6W5; by sequence model)
- Pseudomonas paraeruginosa (strain DSM 24068 / PA7) (Pseudomonas aeruginosa (strain PA7)): prmA, Ribosomal protein L11 methyltransferase (A6VCV6; by sequence model)
- Pseudomonas putida (strain ATCC 47054 / DSM 6125 / CFBP 8728 / NCIMB 11950 / KT2440): prmA, Ribosomal protein L11 methyltransferase (Q88DK7; by sequence model)
- Pseudomonas putida (strain ATCC 700007 / DSM 6899 / JCM 31910 / BCRC 17059 / LMG 24140 / F1): prmA, Ribosomal protein L11 methyltransferase (A5W9K3; by sequence model)
- Pseudomonas putida (strain GB-1): prmA, Ribosomal protein L11 methyltransferase (B0KJZ2; by sequence model)
- Pseudomonas putida (strain W619): prmA, Ribosomal protein L11 methyltransferase (B1J5U4; by sequence model)
- Pseudomonas savastanoi pv. phaseolicola (strain 1448A / Race 6) (Pseudomonas syringae pv. phaseolicola (strain 1448A / Race 6)): prmA, Ribosomal protein L11 methyltransferase (Q48DI0; by sequence model)
- Pseudomonas syringae pv. syringae (strain B728a): prmA, Ribosomal protein L11 methyltransferase (Q4ZN40; by sequence model)
- Pseudomonas syringae pv. tomato (strain ATCC BAA-871 / DC3000): prmA, Ribosomal protein L11 methyltransferase (Q87VS3; by sequence model)
- Psychrobacter arcticus (strain DSM 17307 / VKM B-2377 / 273-4): prmA, Ribosomal protein L11 methyltransferase (Q4FRP0; by sequence model)
- Psychrobacter cryohalolentis (strain ATCC BAA-1226 / DSM 17306 / VKM B-2378 / K5): prmA, Ribosomal protein L11 methyltransferase (Q1QA78; by sequence model)
- Psychrobacter sp. (strain PRwf-1): prmA, Ribosomal protein L11 methyltransferase (A5WFX2; by sequence model)
- Ralstonia nicotianae (strain ATCC BAA-1114 / GMI1000) (Ralstonia solanacearum): prmA, Ribosomal protein L11 methyltransferase (Q8XVP2; by sequence model)
- Ralstonia pickettii (strain 12J): prmA, Ribosomal protein L11 methyltransferase (B2UCS1; by sequence model)
- Rattus norvegicus (Rat): Atpsckmt, ATP synthase subunit C lysine N-methyltransferase (D3ZLY0; by similarity); Etfbkmt, Electron transfer flavoprotein beta subunit lysine methyltransferase (Q6P7Q0; physiological direction left-to-right; by similarity)
- Rhizobium etli (strain ATCC 51251 / DSM 11541 / JCM 21823 / NBRC 15573 / CFN 42): prmA, Ribosomal protein L11 methyltransferase (Q2K6E0; by sequence model)
- Rhizobium etli (strain CIAT 652): prmA, Ribosomal protein L11 methyltransferase (B3PTU0; by sequence model)
- Rhizobium johnstonii (strain DSM 114642 / LMG 32736 / 3841) (Rhizobium leguminosarum bv. viciae): prmA, Ribosomal protein L11 methyltransferase (Q1ME53; by sequence model)
- Rhizobium leguminosarum bv. trifolii (strain WSM2304): prmA, Ribosomal protein L11 methyltransferase (B5ZWH3; by sequence model)
- Rhizobium meliloti (strain 1021) (Ensifer meliloti) (Sinorhizobium meliloti): prmA, Ribosomal protein L11 methyltransferase (Q92NN5; by sequence model)
- Rhizobium rhizogenes (strain K84 / ATCC BAA-868) (Agrobacterium radiobacter): prmA, Ribosomal protein L11 methyltransferase (B9JH32; by sequence model)
- Rhodopseudomonas palustris (strain BisB5): prmA, Ribosomal protein L11 methyltransferase (Q133Y8; by sequence model)
- Rippkaea orientalis (strain PCC 8801 / RF-1) (Cyanothece sp. (strain PCC 8801)): prmA, Ribosomal protein L11 methyltransferase (B7K2J4; by sequence model)
- Ruminiclostridium cellulolyticum (strain ATCC 35319 / DSM 5812 / JCM 6584 / H10) (Clostridium cellulolyticum): prmA, Ribosomal protein L11 methyltransferase (B8I303; by sequence model)
- Saccharophagus degradans (strain 2-40 / ATCC 43961 / DSM 17024): prmA, Ribosomal protein L11 methyltransferase (Q21MK7; by sequence model)
- Salinibacter ruber (strain DSM 13855 / M31): prmA, Ribosomal protein L11 methyltransferase (Q2S4C3; by sequence model)
- Salmonella agona (strain SL483): prmA, Ribosomal protein L11 methyltransferase (B5F7P3; by sequence model)
- Salmonella arizonae (strain ATCC BAA-731 / CDC346-86 / RSK2980): prmA, Ribosomal protein L11 methyltransferase (A9MNA2; by sequence model)
- Salmonella choleraesuis (strain SC-B67): prmA, Ribosomal protein L11 methyltransferase (Q57J85; by sequence model)
- Salmonella dublin (strain CT_02021853): prmA, Ribosomal protein L11 methyltransferase (B5FIW1; by sequence model)
- Salmonella enteritidis PT4 (strain P125109): prmA, Ribosomal protein L11 methyltransferase (B5R1C6; by sequence model)
- Salmonella gallinarum (strain 287/91 / NCTC 13346): prmA, Ribosomal protein L11 methyltransferase (B5REY1; by sequence model)
- Salmonella heidelberg (strain SL476): prmA, Ribosomal protein L11 methyltransferase (B4TJV7; by sequence model)
- Salmonella newport (strain SL254): prmA, Ribosomal protein L11 methyltransferase (B4SUN8; by sequence model)
- Salmonella paratyphi A (strain AKU_12601): prmA, Ribosomal protein L11 methyltransferase (B5BGT7; by sequence model)
- Salmonella paratyphi A (strain ATCC 9150 / SARB42): prmA, Ribosomal protein L11 methyltransferase (Q5PJW5; by sequence model)
- Salmonella schwarzengrund (strain CVM19633): prmA, Ribosomal protein L11 methyltransferase (B4TX91; by sequence model)
- Salmonella typhi: prmA, Ribosomal protein L11 methyltransferase (P67689; by sequence model)
- Salmonella typhimurium (strain LT2 / SGSC1412 / ATCC 700720): prmA, Ribosomal protein L11 methyltransferase (P67688; by sequence model)
- Schizosaccharomyces pombe (strain 972 / ATCC 24843) (Fission yeast): SPAC3A11.03, Protein-lysine N-methyltransferase efm3 (O14118; physiological direction left-to-right; by similarity)
- Serratia proteamaculans (strain 568): prmA, Ribosomal protein L11 methyltransferase (A8GK75; by sequence model)
- Shewanella amazonensis (strain ATCC BAA-1098 / SB2B): prmA, Ribosomal protein L11 methyltransferase (A1SAM0; by sequence model)
- Shewanella baltica (strain OS155 / ATCC BAA-1091): prmA, Ribosomal protein L11 methyltransferase (A3D9J5; by sequence model)
- Shewanella baltica (strain OS185): prmA, Ribosomal protein L11 methyltransferase (A6WTE5; by sequence model)
- Shewanella baltica (strain OS195): prmA, Ribosomal protein L11 methyltransferase (A9L5E5; by sequence model)
- Shewanella baltica (strain OS223): prmA, Ribosomal protein L11 methyltransferase (B8E680; by sequence model)
- Shewanella denitrificans (strain OS217 / ATCC BAA-1090 / DSM 15013): prmA, Ribosomal protein L11 methyltransferase (Q12S38; by sequence model)
- Shewanella frigidimarina (strain NCIMB 400): prmA, Ribosomal protein L11 methyltransferase (Q088J8; by sequence model)
- Shewanella halifaxensis (strain HAW-EB4): prmA, Ribosomal protein L11 methyltransferase (B0TJ37; by sequence model)
- Shewanella loihica (strain ATCC BAA-1088 / PV-4): prmA, Ribosomal protein L11 methyltransferase (A3Q9Q5; by sequence model)
- Shewanella oneidensis (strain ATCC 700550 / JCM 31522 / CIP 106686 / LMG 19005 / NCIMB 14063 / MR-1): prmA, Ribosomal protein L11 methyltransferase (Q8EJR7; by sequence model)
- Shewanella pealeana (strain ATCC 700345 / ANG-SQ1): prmA, Ribosomal protein L11 methyltransferase (A8GZI2; by sequence model)
- Shewanella piezotolerans (strain WP3 / JCM 13877): prmA, Ribosomal protein L11 methyltransferase (B8CHY3; by sequence model)
- Shewanella putrefaciens (strain CN-32 / ATCC BAA-453): prmA, Ribosomal protein L11 methyltransferase (A4YB19; by sequence model)
- Shewanella sediminis (strain HAW-EB3): prmA, Ribosomal protein L11 methyltransferase (A8G0U8; by sequence model)
- Shewanella sp. (strain ANA-3): prmA, Ribosomal protein L11 methyltransferase (A0KS74; by sequence model)
- Shewanella sp. (strain MR-4): prmA, Ribosomal protein L11 methyltransferase (Q0HN86; by sequence model)
- Shewanella sp. (strain MR-7): prmA, Ribosomal protein L11 methyltransferase (Q0HQK1; by sequence model)
- Shewanella sp. (strain W3-18-1): prmA, Ribosomal protein L11 methyltransferase (A1RFA3; by sequence model)
- Shewanella woodyi (strain ATCC 51908 / MS32): prmA, Ribosomal protein L11 methyltransferase (B1KQE8; by sequence model)
- Shigella boydii serotype 18 (strain CDC 3083-94 / BS512): prmA, Ribosomal protein L11 methyltransferase (B2U2N5; by sequence model)
- Shigella boydii serotype 4 (strain Sb227): prmA, Ribosomal protein L11 methyltransferase (Q31W09; by sequence model)
- Shigella dysenteriae serotype 1 (strain Sd197): prmA, Ribosomal protein L11 methyltransferase (Q32B79; by sequence model)
- Shigella flexneri: prmA, Ribosomal protein L11 methyltransferase (P0A8T4; by sequence model)
- Shigella flexneri serotype 5b (strain 8401): prmA, Ribosomal protein L11 methyltransferase (Q0T031; by sequence model)
- Shigella sonnei (strain Ss046): prmA, Ribosomal protein L11 methyltransferase (Q3YWZ0; by sequence model)
- Shouchella clausii (strain KSM-K16) (Alkalihalobacillus clausii): prmA, Ribosomal protein L11 methyltransferase (Q5WHF9; by sequence model)
- Sinorhizobium fredii (strain NBRC 101917 / NGR234): prmA, Ribosomal protein L11 methyltransferase (C3MEL0; by sequence model)
- Sodalis glossinidius (strain morsitans): prmA, Ribosomal protein L11 methyltransferase (Q2NWP9; by sequence model)
- Sorangium cellulosum (strain So ce56) (Polyangium cellulosum (strain So ce56)): prmA, Ribosomal protein L11 methyltransferase (A9ER52; by sequence model)
- Staphylococcus aureus: prmA, Ribosomal protein L11 methyltransferase (P0A0P5; by sequence model)
- Staphylococcus aureus (strain COL): prmA, Ribosomal protein L11 methyltransferase (Q5HFI2; by sequence model)
- Staphylococcus aureus (strain JH1): prmA, Ribosomal protein L11 methyltransferase (A6U250; by sequence model)
- Staphylococcus aureus (strain JH9): prmA, Ribosomal protein L11 methyltransferase (A5ITA6; by sequence model)
- Staphylococcus aureus (strain MRSA252): prmA, Ribosomal protein L11 methyltransferase (Q6GGC2; by sequence model)
- Staphylococcus aureus (strain MSSA476): prmA, Ribosomal protein L11 methyltransferase (Q6G8Y9; by sequence model)
- Staphylococcus aureus (strain MW2): prmA, Ribosomal protein L11 methyltransferase (Q8NWB0; by sequence model)
- Staphylococcus aureus (strain Mu3 / ATCC 700698): prmA, Ribosomal protein L11 methyltransferase (A7X2X9; by sequence model)
- Staphylococcus aureus (strain Mu50 / ATCC 700699): prmA, Ribosomal protein L11 methyltransferase (P0A0P3; by sequence model)
- Staphylococcus aureus (strain N315): prmA, Ribosomal protein L11 methyltransferase (P0A0P4; by sequence model)
- Staphylococcus aureus (strain NCTC 8325 / PS 47): prmA, Ribosomal protein L11 methyltransferase (Q2FXZ4; by sequence model)
- Staphylococcus aureus (strain Newman): prmA, Ribosomal protein L11 methyltransferase (A6QHC1; by sequence model)
- Staphylococcus aureus (strain USA300 / TCH1516): prmA, Ribosomal protein L11 methyltransferase (A8Z4B7; by sequence model)
- Staphylococcus aureus (strain USA300): prmA, Ribosomal protein L11 methyltransferase (Q2FGE5; by sequence model)
- Staphylococcus aureus (strain bovine RF122 / ET3-1): prmA, Ribosomal protein L11 methyltransferase (Q2YT49; by sequence model)
- Staphylococcus carnosus (strain TM300): prmA, Ribosomal protein L11 methyltransferase (B9DNJ8; by sequence model)
- Staphylococcus epidermidis (strain ATCC 12228 / FDA PCI 1200): prmA, Ribosomal protein L11 methyltransferase (Q8CSC7; by sequence model)
- Staphylococcus epidermidis (strain ATCC 35984 / DSM 28319 / BCRC 17069 / CCUG 31568 / BM 3577 / RP62A): prmA, Ribosomal protein L11 methyltransferase (Q5HNW8; by sequence model)
- Staphylococcus haemolyticus (strain JCSC1435): prmA, Ribosomal protein L11 methyltransferase (Q4L6S8; by sequence model)
- Staphylococcus saprophyticus subsp. saprophyticus (strain ATCC 15305 / DSM 20229 / NCIMB 8711 / NCTC 7292 / S-41): prmA, Ribosomal protein L11 methyltransferase (Q49Y20; by sequence model)
- Stenotrophomonas maltophilia (strain K279a): prmA, Ribosomal protein L11 methyltransferase (B2FJP0; by sequence model)
- Stenotrophomonas maltophilia (strain R551-3): prmA, Ribosomal protein L11 methyltransferase (B4SL82; by sequence model)
- Streptococcus agalactiae serotype III (strain NEM316): prmA, Ribosomal protein L11 methyltransferase (Q8E307; by sequence model)
- Streptococcus agalactiae serotype Ia (strain ATCC 27591 / A909 / CDC SS700): prmA, Ribosomal protein L11 methyltransferase (Q3JYX9; by sequence model)
- Streptococcus agalactiae serotype V (strain ATCC BAA-611 / 2603 V/R): prmA, Ribosomal protein L11 methyltransferase (Q8DX85; by sequence model)
- Streptococcus equi subsp. equi (strain 4047): prmA, Ribosomal protein L11 methyltransferase (C0M9U4; by sequence model)
- Streptococcus equi subsp. zooepidemicus (strain H70): prmA, Ribosomal protein L11 methyltransferase (C0MF82; by sequence model)
- Streptococcus equi subsp. zooepidemicus (strain MGCS10565): prmA, Ribosomal protein L11 methyltransferase (B4U5A5; by sequence model)
- Streptococcus mutans serotype c (strain ATCC 700610 / UA159): prmA, Ribosomal protein L11 methyltransferase (Q8DS02; by sequence model)
- Streptococcus pneumoniae (strain 70585): prmA, Ribosomal protein L11 methyltransferase (C1C922; by sequence model)
- Streptococcus pneumoniae (strain ATCC 700669 / Spain 23F-1): prmA, Ribosomal protein L11 methyltransferase (B8ZMW2; by sequence model)
- Streptococcus pneumoniae (strain ATCC BAA-255 / R6): prmA, Ribosomal protein L11 methyltransferase (Q8DNP4; by sequence model)
- Streptococcus pneumoniae (strain CGSP14): prmA, Ribosomal protein L11 methyltransferase (B2ISD7; by sequence model)
- Streptococcus pneumoniae (strain Hungary19A-6): prmA, Ribosomal protein L11 methyltransferase (B1I7P5; by sequence model)
- Streptococcus pneumoniae (strain JJA): prmA, Ribosomal protein L11 methyltransferase (C1CG04; by sequence model)
- Streptococcus pneumoniae (strain P1031): prmA, Ribosomal protein L11 methyltransferase (C1CMA0; by sequence model)
- Streptococcus pneumoniae (strain Taiwan19F-14): prmA, Ribosomal protein L11 methyltransferase (C1CT24; by sequence model)
- Streptococcus pneumoniae serotype 2 (strain D39 / NCTC 7466): prmA, Ribosomal protein L11 methyltransferase (Q04J12; by sequence model)
- Streptococcus pneumoniae serotype 4 (strain ATCC BAA-334 / TIGR4): prmA, Ribosomal protein L11 methyltransferase (Q97P62; by sequence model)
- Streptococcus pyogenes serotype M1: prmA, Ribosomal protein L11 methyltransferase (Q99XW8; by sequence model)
- Streptococcus pyogenes serotype M12 (strain MGAS2096): prmA, Ribosomal protein L11 methyltransferase (Q1J9P3; by sequence model)
- Streptococcus pyogenes serotype M12 (strain MGAS9429): prmA, Ribosomal protein L11 methyltransferase (Q1JJU1; by sequence model)
- Streptococcus pyogenes serotype M18 (strain MGAS8232): prmA, Ribosomal protein L11 methyltransferase (Q8NZ98; by sequence model)
- Streptococcus pyogenes serotype M2 (strain MGAS10270): prmA, Ribosomal protein L11 methyltransferase (Q1JET3; by sequence model)
- Streptococcus pyogenes serotype M28 (strain MGAS6180): prmA, Ribosomal protein L11 methyltransferase (Q48R70; by sequence model)
- Streptococcus pyogenes serotype M3 (strain ATCC BAA-595 / MGAS315): prmA, Ribosomal protein L11 methyltransferase (P0DD18; by sequence model)
- Streptococcus pyogenes serotype M3 (strain SSI-1): prmA, Ribosomal protein L11 methyltransferase (P0DD19; by sequence model)
- Streptococcus pyogenes serotype M4 (strain MGAS10750): prmA, Ribosomal protein L11 methyltransferase (Q1J4K0; by sequence model)
- Streptococcus pyogenes serotype M49 (strain NZ131): prmA, Ribosomal protein L11 methyltransferase (B5XIN3; by sequence model)
- Streptococcus pyogenes serotype M5 (strain Manfredo): prmA, Ribosomal protein L11 methyltransferase (A2RGK2; by sequence model)
- Streptococcus pyogenes serotype M6 (strain ATCC BAA-946 / MGAS10394): prmA, Ribosomal protein L11 methyltransferase (Q5X9S8; by sequence model)
- Streptococcus thermophilus (strain ATCC BAA-250 / LMG 18311): prmA, Ribosomal protein L11 methyltransferase (Q5M6B7; by sequence model)
- Streptococcus thermophilus (strain ATCC BAA-491 / LMD-9): prmA, Ribosomal protein L11 methyltransferase (Q03MQ4; by sequence model)
- Streptococcus thermophilus (strain CNRZ 1066): prmA, Ribosomal protein L11 methyltransferase (Q5M1S5; by sequence model)
- Streptococcus uberis (strain ATCC BAA-854 / 0140J): prmA, Ribosomal protein L11 methyltransferase (B9DTA9; by sequence model)
- Sulfurovum sp. (strain NBC37-1): prmA, Ribosomal protein L11 methyltransferase (A6QBN7; by sequence model)
- Symbiobacterium thermophilum (strain DSM 24528 / JCM 14929 / IAM 14863 / T): prmA, Ribosomal protein L11 methyltransferase (Q67S51; by sequence model)
- Synechococcus elongatus (strain ATCC 33912 / PCC 7942 / FACHB-805) (Anacystis nidulans R2): prmA, Ribosomal protein L11 methyltransferase (Q31N39; by sequence model)
- Synechococcus sp. (strain ATCC 27144 / PCC 6301 / SAUG 1402/1) (Anacystis nidulans): prmA, Ribosomal protein L11 methyltransferase (Q5MZ45; by sequence model)
- Synechococcus sp. (strain RCC307): prmA, Ribosomal protein L11 methyltransferase (A5GV37; by sequence model)
- Synechocystis sp. (strain ATCC 27184 / PCC 6803 / Kazusa): prmA, Ribosomal protein L11 methyltransferase (P73820; by sequence model)
- Syntrophobacter fumaroxidans (strain DSM 10017 / MPOB): prmA, Ribosomal protein L11 methyltransferase (A0LQ64; by sequence model)
- Syntrophomonas wolfei subsp. wolfei (strain DSM 2245B / Goettingen): prmA, Ribosomal protein L11 methyltransferase (Q0AWM5; by sequence model)
- Syntrophotalea carbinolica (strain DSM 2380 / NBRC 103641 / GraBd1) (Pelobacter carbinolicus): prmA, Ribosomal protein L11 methyltransferase (Q39ZZ2; by sequence model)
- Teredinibacter turnerae (strain ATCC 39867 / T7901): prmA, Ribosomal protein L11 methyltransferase (C5BP64; by sequence model)
- Thermoanaerobacter pseudethanolicus (strain ATCC 33223 / 39E) (Clostridium thermohydrosulfuricum): prmA, Ribosomal protein L11 methyltransferase (B0KA79; by sequence model)
- Thermoanaerobacter sp. (strain X514): prmA, Ribosomal protein L11 methyltransferase (B0K3X8; by sequence model)
- Thermochaetoides thermophila (strain DSM 1495 / CBS 144.50 / DAOM 24625 / IMI 039719) (Chaetomium thermophilum): CTHT_0041970.1, Protein-lysine N-methyltransferase EFM3 (P0CU27; physiological direction left-to-right; by similarity)
- Thermosipho africanus (strain TCF52B): prmA, Ribosomal protein L11 methyltransferase (B7IFP7; by sequence model)
- Thermosipho melanesiensis (strain DSM 12029 / CIP 104789 / BI429): prmA, Ribosomal protein L11 methyltransferase (A6LJG3; by sequence model)
- Thermosynechococcus vestitus (strain NIES-2133 / IAM M-273 / BP-1): prmA, Ribosomal protein L11 methyltransferase (Q8DM00; by sequence model)
- Thermotoga maritima (strain ATCC 43589 / DSM 3109 / JCM 10099 / NBRC 100826 / MSB8): prmA, Ribosomal protein L11 methyltransferase (Q9X0G8; by sequence model)
- Thermotoga neapolitana: prmA, Ribosomal protein L11 methyltransferase (O86951; by sequence model)
- Thermotoga neapolitana (strain ATCC 49049 / DSM 4359 / NBRC 107923 / NS-E): prmA, Ribosomal protein L11 methyltransferase (B9K9N3; by sequence model)
- Thermotoga petrophila (strain ATCC BAA-488 / DSM 13995 / JCM 10881 / RKU-1): prmA, Ribosomal protein L11 methyltransferase (A5IN97; by sequence model)
- Thermotoga sp. (strain RQ2): prmA, Ribosomal protein L11 methyltransferase (B1L841; by sequence model)
- Thermus thermophilus (strain ATCC 27634 / DSM 579 / HB8): prmA, Ribosomal protein L11 methyltransferase (Q84BQ9; curator inference; PMID:15317787)
- Thiobacillus denitrificans (strain ATCC 25259 / T1): prmA, Ribosomal protein L11 methyltransferase (Q3SMB4; by sequence model)
- Tolumonas auensis (strain DSM 9187 / NBRC 110442 / TA 4): prmA, Ribosomal protein L11 methyltransferase (C4LAF1; by sequence model)
- Trichlorobacter lovleyi (strain ATCC BAA-1151 / DSM 17278 / SZ) (Geobacter lovleyi): prmA, Ribosomal protein L11 methyltransferase (B3E5Z5; by sequence model)
- Trichodesmium erythraeum (strain IMS101): prmA, Ribosomal protein L11 methyltransferase (Q10X25; by sequence model)
- Trichormus variabilis (strain ATCC 29413 / PCC 7937) (Anabaena variabilis): prmA, Ribosomal protein L11 methyltransferase (Q3M6M1; by sequence model)
- Vibrio atlanticus (strain LGP32) (Vibrio splendidus (strain Mel32)): prmA, Ribosomal protein L11 methyltransferase (B7VM52; by sequence model)
- Vibrio campbellii (strain ATCC BAA-1116): prmA, Ribosomal protein L11 methyltransferase (A7MXI3; by sequence model)
- Vibrio cholerae serotype O1 (strain ATCC 39315 / El Tor Inaba N16961): prmA, Ribosomal protein L11 methyltransferase (Q9KV64; by sequence model)
- Vibrio cholerae serotype O1 (strain ATCC 39541 / Classical Ogawa 395 / O395): prmA, Ribosomal protein L11 methyltransferase (A5F3S3; by sequence model)
- Vibrio cholerae serotype O1 (strain M66-2): prmA, Ribosomal protein L11 methyltransferase (C3LQP9; by sequence model)
- Vibrio parahaemolyticus serotype O3:K6 (strain RIMD 2210633): prmA, Ribosomal protein L11 methyltransferase (Q87KU2; by sequence model)
- Vibrio vulnificus (strain CMCP6): prmA, Ribosomal protein L11 methyltransferase (Q8DD03; by sequence model)
- Vibrio vulnificus (strain YJ016): prmA, Ribosomal protein L11 methyltransferase (P60094; by sequence model)
- Wolinella succinogenes (strain ATCC 29543 / DSM 1740 / CCUG 13145 / JCM 31913 / LMG 7466 / NCTC 11488 / FDC 602W) (Vibrio succinogenes): prmA, Ribosomal protein L11 methyltransferase (P60095; by sequence model)
- Xanthomonas campestris pv. campestris (strain 8004): prmA, Ribosomal protein L11 methyltransferase (Q4UZB8; by sequence model)
- Xanthomonas campestris pv. campestris (strain ATCC 33913 / DSM 3586 / NCPPB 528 / LMG 568 / P 25): prmA, Ribosomal protein L11 methyltransferase (Q8PD33; by sequence model)
- Xanthomonas citri pv. citri (strain 306): prmA, Ribosomal protein L11 methyltransferase (Q8PQ06; by sequence model)
- Xanthomonas euvesicatoria pv. vesicatoria (strain 85-10) (Xanthomonas campestris pv. vesicatoria): prmA, Ribosomal protein L11 methyltransferase (Q3BY72; by sequence model)
- Xanthomonas oryzae pv. oryzae (strain MAFF 311018): prmA, Ribosomal protein L11 methyltransferase (Q2P856; by sequence model)
- Xenopus laevis (African clawed frog): etfbkmt, Electron transfer flavoprotein beta subunit lysine methyltransferase (Q4V7W8; physiological direction left-to-right; by similarity); eef1akmt1, EEF1A lysine methyltransferase 1 (Q6GN98; physiological direction left-to-right; by similarity); smyd5, Protein-lysine N-trimethyltransferase SMYD5 (Q6GPQ4; physiological direction left-to-right; by similarity)
- Xenopus tropicalis (Western clawed frog) (Silurana tropicalis): mettl21a, Protein N-lysine methyltransferase METTL21A (A4IGU3; physiological direction left-to-right; by similarity); eef1akmt3, EEF1A lysine methyltransferase 3 (Q28IN4; physiological direction left-to-right; by similarity)
- Xylella fastidiosa (strain 9a5c): prmA, Ribosomal protein L11 methyltransferase (Q9PBE3; by sequence model)
- Xylella fastidiosa (strain Temecula1 / ATCC 700964): prmA, Ribosomal protein L11 methyltransferase (Q87C45; by sequence model)
- Yersinia enterocolitica serotype O:8 / biotype 1B (strain NCTC 13174 / 8081): prmA, Ribosomal protein L11 methyltransferase (A1JRL5; by sequence model)
- Yersinia pestis: prmA, Ribosomal protein L11 methyltransferase (Q8ZAX6; by sequence model)
- Yersinia pseudotuberculosis serotype I (strain IP32953): prmA, Ribosomal protein L11 methyltransferase (Q665E3; by sequence model)
- Yersinia pseudotuberculosis serotype IB (strain PB1/+): prmA, Ribosomal protein L11 methyltransferase (B2K467; by sequence model)
- Yersinia pseudotuberculosis serotype O:1b (strain IP 31758): prmA, Ribosomal protein L11 methyltransferase (A7FDQ3; by sequence model)
- Yersinia pseudotuberculosis serotype O:3 (strain YPIII): prmA, Ribosomal protein L11 methyltransferase (B1JKF2; by sequence model)

Literature: PMID:31213526, PMID:28753426

These participants make up RHEA:54192: L-lysyl-[protein] + 3 S-adenosyl-L-methionine = N(6),N(6),N(6)-trimethyl-L-lysyl-[protein] + 3 S-adenosyl-L-homocysteine + 3 H(+)
Gene Ontology function: GO:0016279 protein-lysine N-methyltransferase activity
Comment: Multi-step reaction: RHEA:51736 + RHEA:54196 + RHEA:54200.
General form of 9 reaction(s):
- L-lysyl-[ribulose-1,5-bisphosphate carboxylase] + 3 S-adenosyl-L-methionine = N(6),N(6),N(6)-trimethyl-L-lysyl-[ribulose-1,5-bisphosphate carboxylase] + 3 S-adenosyl-L-homocysteine + 3 H(+) (RHEA:50996)
- [fructose-bisphosphate aldolase]-L-lysine + 3 S-adenosyl-L-methionine = [fructose-bisphosphate aldolase]-N(6),N(6),N(6)-trimethyl-L-lysine + 3 S-adenosyl-L-homocysteine + 3 H(+) (RHEA:51000)
- L-lysyl(4)-[histone H3] + 3 S-adenosyl-L-methionine = N(6),N(6),N(6)-trimethyl-L-lysyl(4)-[histone H3] + 3 S-adenosyl-L-homocysteine + 3 H(+) (RHEA:60260)
- L-lysyl(9)-[histone H3] + 3 S-adenosyl-L-methionine = N(6),N(6),N(6)-trimethyl-L-lysyl(9)-[histone H3] + 3 S-adenosyl-L-homocysteine + 3 H(+) (RHEA:60276)
- L-lysyl(27)-[histone H3] + 3 S-adenosyl-L-methionine = N(6),N(6),N(6)-trimethyl-L-lysyl(27)-[histone H3] + 3 S-adenosyl-L-homocysteine + 3 H(+) (RHEA:60292)
- L-lysyl(36)-[histone H3] + 3 S-adenosyl-L-methionine = N(6),N(6),N(6)-trimethyl-L-lysyl(36)-[histone H3] + 3 S-adenosyl-L-homocysteine + 3 H(+) (RHEA:60324)
- L-lysyl(79)-[histone H3] + 3 S-adenosyl-L-methionine = N(6),N(6),N(6)-trimethyl-L-lysyl(79)-[histone H3] + 3 S-adenosyl-L-homocysteine + 3 H(+) (RHEA:60328)
- L-lysyl(20)-[histone H4] + 3 S-adenosyl-L-methionine = N(6),N(6),N(6)-trimethyl-L-lysyl(20)-[histone H4] + 3 S-adenosyl-L-homocysteine + 3 H(+) (RHEA:64456)
- L-lysyl(37)-[histone H3] + 3 S-adenosyl-L-methionine = N(6),N(6),N(6)-trimethyl-L-lysyl(37)-[histone H3] + 3 S-adenosyl-L-homocysteine + 3 H(+) (RHEA:67108) (part 2 of 2)
